References for The Artificial DNA-encoded K+ Channel Mimic (ADKCM) Family (TC 1.D.300)

Li, C., D. Wang, H. Gao, T. Fu, L. He, D. Han, and W. Tan. (2024). Leveraging DNA-Encoded Cell-Mimics for Environment-Adaptive Transmembrane Channel Release-Induced Cell Death. Angew Chem Int Ed Engl 63: e202406186.
Yuan, X., J. Shen, and H. Zeng. (2024). Artificial transmembrane potassium transporters: designs, functions, mechanisms and applications. Chem Commun (Camb) 60: 482-500.